sushi, von Willebrand factor type A, EGF and pentraxin domain-containing protein 1
KEGG ortholog K24469
Symbol: SVEP1

Functional classification
- KEGG Orthology (KO) > Brite Hierarchies > Protein families: signaling and cellular processes > Domain-containing proteins not elsewhere classified
- Domain-containing proteins not elsewhere classified > EGF-like domain-containing proteins > hEGF domain-containing proteins

Genes in model organisms
- Homo sapiens (human): SVEP1
- Mus musculus (house mouse): Svep1
- Rattus norvegicus (rat): Svep1
- Danio rerio (zebrafish): svep1

References
- Shur I et al. Molecular and cellular characterization of SEL-OB/SVEP1 in osteogenic cells in vivo and in vitro. J Cell Physiol 206:420-7 (2006) doi:10.1002/jcp.20497
